MNXR156993: Exchange of 1-Didecanoylglycerophosphoethanolamine (C12:0 Pe)

Reaction: PE(12:0/0:0) [side 1] = PE(12:0/0:0) [side 2]
Mass and charge balanced. Transport between compartments.

The same reaction in each source database:
- BiGG EX_pe12_hs_e (Exchange of 1-Didecanoylglycerophosphoethanolamine (C12:0 Pe)): 1-Didecanoylglycerophosphoethanolamine (C12:0 Pe) [model boundary] = 1-Didecanoylglycerophosphoethanolamine (C12:0 Pe) [extracellular]
- BiGG PE12_HSt1e (Transport of 1-Didecanoylglycerophosphoethanolamine (C12:0 Pe), Vescicular): 1-Didecanoylglycerophosphoethanolamine (C12:0 Pe) [cytosol] = 1-Didecanoylglycerophosphoethanolamine (C12:0 Pe) [extracellular]
- VMH PE12_HSt1e: 1-Didecanoylglycerophosphoethanolamine (C12:0 Pe) [extracellular] => 1-Didecanoylglycerophosphoethanolamine (C12:0 Pe) [cytosol]
